Illustration of the EGF/EGFR Pathway Leading to Phosphorylation of Akt
Maximum Entropy Framework for Predictive Inference of Cell Population Heterogeneity and Responses in Signaling Networks. Purushottam D. Dixit, et al. Cell Syst. ;10(2):204-212.e8. PMC7047530, F2

Extracellular EGF (red disc) binds to cell surface EGFRs leading to their dimerization. Dimerized EGFRs are autophosphorylated and lead to phosphorylation of Akt. Active and inactive receptors are removed from the cell surface through internalization into endosomes. Asterisk represents phosphorylation and the rate constants marked with an asterisk are associated with phosphorylated receptors. We only show a subset of all interactions in the model. See for details of the corresponding computational model.
